# DDX19A
Organism: Homo sapiens
Identifier: Q9NUU7
Protein name: ATP-dependent RNA helicase DDX19A

Regulation collected from pathway and interaction resources:
Signalling regulators without a cited paper, each acts on DDX19A: CHEK1 [PhosphoSite, iPTMnet]
FOXP3 (Forkhead box protein P3) regulates transcription of DDX19A [HTRIdb; PMID 20554955]
STAT6 (Signal transducer and activator of transcription 6) regulates transcription of DDX19A [PAZAR; PMID 21828071]
Phosphorylation at Ser92 by CHEK1 [PhosphoSite]
Binding partners, no direction known: CTIF [HINT, HuRI, IntAct; PMID 33961781, 32296183]; MDFI [HPRD, SPIKE; PMID 16189514, 16713569]; MIF4GD [HINT, HPRD, HuRI, IntAct, SPIKE; PMID 33961781, 16189514, 25416956, 31515488, 17145710]

Intercellular roles and location: intracellular